Increase, Energetic demands and therefore metabolic stress
Key event 573, AOP-Wiki

Level of organisation: Individual
Component: process increased energy expenditure (MP:0004889), action increased
Component: process Stress, Physiological (D013312), action increased
Downstream events: Increased, Appetite and hunger

Part of:
- Increased metabolic stress contributes to abnormal foraging and leads to colony loss/failure (AOP 81, as key event)